3-hydroxyisovalerate (Homo sapiens): relations recorded in HumanCyc
The pairs below are inferred automatically from reactions and complexes. Any citations are for those, not for the pair itself.

3-hydroxyisovalerate is produced from 4-methyl-2-oxopentanoate.